Breaking the Bottleneck in Anticancer Drug Development: Efficient Utilization of Synthetic Biology
Breaking the Bottleneck in Anticancer Drug Development: Efficient Utilization of Synthetic Biology. Haibo Wang, et al. Molecules. 2022 Nov;27(21):7480. PMC9656990, F3

The main molecular mechanisms and regulation networks of anticancer drugs derived from natural products. (A) Natural products inhibit cell proliferation by destroying the microtubule dynamic and DNA damage and inhibiting translation. (B) Natural products induce apoptosis via mitochondrial pathway and chromatin damage and by destroying the balance of HAT and HDAC. (C) Biosynthesis of doxorubicin, a type II polyketide []. ACP: acyl carrier protein. KS: ketosynthase. KR: ketoreductase. GT: glycosyltransferase. MT: methyl transferase. OA: oxygenase. ME: methyl esterase. (D) Natural products result in vascular shutdown via Rho pathway. ES: endoplasmic reticulum stress. OS: oxidative stress. HAT: histone acetylase. HDAC: histone deacetylase. IFP: incorrectly folded protein. TOP: topoisomerase.
